Parvalbumin (gene pvalb1, UniProt C1KUF7, BMDBP02808)

Organism: Bos taurus
Type: enzyme
General function: Involved in calcium ion binding

Associated metabolites:
Calcium